15-methyl-3-oxo-hexa-decanoyl-ACP (cpd11541) in ModelSEED biochemistry

formula C28H51N2O9PRS, charge -1, mass 623.0

Formed in:
- Malonyl-acyl-carrierprotein- + 13-methyl-tetra-decanoyl-ACP <=> CO2 + ACP + 15-methyl-3-oxo-hexa-decanoyl-ACP (rxn05404, EC 2.3.1.0)
Consumed in:
- NADPH + H+ + 15-methyl-3-oxo-hexa-decanoyl-ACP <=> NADP + 15-methyl-3-hydroxy-hexa-decanoyl-ACP (rxn05405, EC 1.1.1.0)